A drug

[Properties]
- Formula: C13H16ClNO
- Exact mass: 237.0920
- Mol weight: 237.72

[Efficacy]
- Antidepressant, NMDA receptor antagonist

[Pathways of the targets]
- Neuroactive ligand-receptor interaction (hsa04080)
- Glutamatergic synapse (hsa04724)

[Metabolism]
- Enzyme: CYP2B6, CYP3A4; CYP2C9, CYP2C19, UGT

[Class]
- Neuropsychiatric agent
- DG01498  NMDA receptor antagonist
- Metabolizing enzyme substrate
- DG02919  CYP2B6 substrate
- DG01642  CYP2C9 substrate
- DG01639  CYP2C19 substrate
- DG01633  CYP3A/CYP3A4 substrate
- DG02913  CYP3A4 substrate
- DG02924  UGT substrate

The drug described above: Esketamine (USAN/INN)
KEGG drug D07283

[Classification]
- Anatomical Therapeutic Chemical (ATC) classification > N NERVOUS SYSTEM > N01 ANESTHETICS > N01A ANESTHETICS, GENERAL > N01AX Other general anesthetics > N01AX14 Esketamine
- Anatomical Therapeutic Chemical (ATC) classification > N NERVOUS SYSTEM > N06 PSYCHOANALEPTICS > N06A ANTIDEPRESSANTS > N06AX Other antidepressants > N06AX27 Esketamine
- Drug groups > Neuropsychiatric agent > DG01498  NMDA receptor antagonist > DG01829  Esketamine
- Drug groups > Metabolizing enzyme substrate > DG02919  CYP2B6 substrate > DG01829  Esketamine
- Drug groups > Metabolizing enzyme substrate > DG01642  CYP2C9 substrate > DG01829  Esketamine
- Drug groups > Metabolizing enzyme substrate > DG01639  CYP2C19 substrate > DG01829  Esketamine
- Drug groups > Metabolizing enzyme substrate > DG01633  CYP3A/CYP3A4 substrate > DG02913  CYP3A4 substrate > DG01829  Esketamine
- Drug groups > Metabolizing enzyme substrate > DG02924  UGT substrate > DG01829  Esketamine
- Target-based classification of drugs > Ion channels > Ligand-gated ion channels > Glutamate (ionotropic), NMDA > GRIN (NMDAR)
- Drug metabolizing enzymes and transporters [br08309.html] > Drug metabolizing enzymes

[Comment]
- Treatment of depression
- ATC code: N01AX14 N06AX27
- Chemical structure group: DG01829
- Product (DG01829): D10627<US>

[Cross-references]
- CAS: 33643-46-8
- PubChem: 51091620
- ChEBI: 60799
- PDB-CCD: JC9[PDBj]
- LigandBox: D07283
- J-GLOBAL: J238.630E
